Gm6559 (MGI:MGI:3643041)
Organism: Mus musculus
Type: Gene Ontology causal activity model

Annotated activities:
- Gm6559 has no recorded molecular function [no data found: GO_REF:0000015]
- Gm6559 has no recorded biological process [no data found: GO_REF:0000015]
Other statements:
- Gm6559 (located in mitochondrion) [high throughput direct assay: PMID 18614015]